TIF6 (SGD:S000006220)
Organism: Saccharomyces cerevisiae S288C
Type: Gene Ontology causal activity model

Annotated activities:
- TIF6 acts in maturation of 5.8S rRNA from tricistronic rRNA transcript (SSU-rRNA, 5.8S rRNA, LSU-rRNA) [PMID 11238882]
- TIF6 acts in rRNA processing [PMID 17353896]
- TIF6 acts in ribosomal subunit export from nucleus [PMID 17353896]
- TIF6 acts in maturation of LSU-rRNA from tricistronic rRNA transcript (SSU-rRNA, 5.8S rRNA, LSU-rRNA) [PMID 11238882]
- TIF6 acts in assembly of large subunit precursor of preribosome [PMID 22735702]
- TIF6 acts in ribosomal large subunit biogenesis [PMID 11238882]
- TIF6 has ribosomal large subunit binding [PMID 9891075]
Other statements:
- TIF6 (located in cytoplasm) [PMID 11238882]
- TIF6 (located in nucleolus) [PMID 17353896]
- TIF6 (located in nucleus) [PMID 11238882]
- TIF6 (part of preribosome, large subunit precursor) [PMID 16188229]